Enzyme: BRSK1 (BR serine/threonine kinase 1)
Species: Homo sapiens
Database: iPTMnet

Substrates (phosphorylation sites) (6):
- BRSK1 (BR serine/threonine kinase 1): S193 (neXtProt); T189 (neXtProt); PMID 16630837, 19648910
- CDC25B (cell division cycle 25B): S375 (neXtProt); S375 (SIGNOR); S375 (UniProt); PMID 15150265, 11333986
- WEE1 (WEE1 G2 checkpoint kinase): S642 (HPRD); S642 (neXtProt); S642 (UniProt); PMID 15150265
- CDC25C (cell division cycle 25C): S216 (HPRD); S216 (neXtProt); S216 (SIGNOR); S216 (UniProt); PMID 10557092, 11333986, 11551930, 20068231, 9278512, 9543386, 15150265, 19648910
- MAPT (microtubule associated protein tau): S579 (neXtProt); T529 (neXtProt); S579 (UniProt); T529 (UniProt); PMID 15705853, 21985311, 15546861
- TUBG1 (tubulin gamma 1): S131 (neXtProt); S131 (SIGNOR); PMID 19648910
